# NADH phosphohydrolase
KEGG reaction R11104

Equation
NADH + H2O <=> AMP + NMNH

Compounds
* H2O (C00001, H2O)
* NADH (C00004, C21H29N7O14P2)
* AMP (C00020, C10H14N5O7P)
* NMNH (C21113, C11H17N2O8P)

Substrate-product pairs
* NADH / AMP (RC00002)
* NADH / NMNH (RC00002)

Enzymes
* NAD+ diphosphatase (EC 3.6.1.22)

Orthologs
* NAD+ diphosphatase (NUDT12_13, nudC, K03426): human NUDT13, NUDT12; budding yeast NPY1; Arabidopsis NUDX19; E. coli nudC

Cross-references
* RHEA: 48871
